daphnetin modification

Source: MetaCyc pathway diagram

Processes:
1. daphnetin + UDP-α-D-glucose => 4-O- β -D-glucosyl-daphnetin + UDP + H+
   catalysed by: hydroxycinnamate-4-O-β-glucosyltransferase
2. SAM + daphnetin => 7-hydroxy-8-methoxycoumarin + SAH + H+
   catalysed by: daphnetin 8-O-methyltransferase; esculetin-O-methyltransferase
3. D-glucopyranose + daphnetin => H2O + daphnetin-8-glucoside
   catalysed by: daphnetin 8-O-β-glucosyltransferase (needs or is activated by D-glucono-1,5-lactone, Hg2+) (inhibited by Cu2+)
4. daphnetin + UDP-α-D-glucose => UDP + H+ + 3-O-β-D-glucosyl-daphnetin
   catalysed by: flavonol 3-O-glucosyltransferase

Identifier: PWY-7055
